AnsR regulon
Bacillus amyloliquefaciens FZB42, RegPrecise 3

Biological process: Asparagine degradation
Effector: Asparagine
Regulator family: XRE
Regulator locus tag: RBAM_021720
Regulog: AnsR - Bacillales
Regulator type: Transcription factor
Regulation mode: repressor (activator)
Size: 3 genes in 2 operons
Method: comparative genomics reconstruction; positions are relative to the first gene's start codon

Regulated operons:
- ansA-ansB. Site: ATGCGAA-(0)-AAGCGAA at -55 (score 7.5). Genes: ansA (RBAM_021710): L-asparaginase (EC 3.5.1.1); ansB (RBAM_021700): Aspartate ammonia-lyase (EC 4.3.1.1).
- ansR. Site: TTCGCTT-(0)-TTCGCAT at -135 (score -1.2). Genes: ansR (RBAM_021720): Transcriptional regulator of asparagine degradation, Xre family.
